MNXR167808: reaction in the MetaNetX namespace

Reaction: 2 Fe(II)-[cytochrome b5] (MNXM1090125) + (7Z,10Z,13Z,16Z)-docosatetraenoyl-CoA (MNXM1104760) + O2 (MNXM735438) = 2 Fe(III)-[cytochrome b5] (MNXM1090126) + (7Z,10Z,13Z,16Z,19Z)-docosapentaenoyl-CoA (MNXM1104511) + 2 H2O (WATER)
Not balanced or not checked.

The same reaction in each source database:
- Rhea 40423: (7Z,10Z,13Z,16Z)-docosatetraenoyl-CoA + 2 Fe(II)-[cytochrome b5] + O2 + 2 H(+) = (7Z,10Z,13Z,16Z,19Z)-docosapentaenoyl-CoA + 2 Fe(III)-[cytochrome b5] + 2 H2O
